# Ppap2b, phosphatidic acid phosphatase type 2B (Mus musculus)

Lipid-related gene in the LIPID MAPS Proteome Database (LMP001457). Gene ID 67916. UniProt Q99JY8.

Synonyms: 1110003O22Rik; 2610002D05Rik; AV025606; D4Bwg0538e; D4Bwg1535e; Lpp3; Ppab2b
Alternate names: lipid phosphate phosphohydrolase 3; PAP2b; PAP-2b; PAP2-beta; phosphatidic acid phosphatase 2b; phosphatidate phosphohydrolase type 2b
Map Location: 4 C6 4 49.18 cM
EC Number: 3.1.3.4
Catalytic Activity: A 1,2-diacylglycerol 3-phosphate + H(2)O = a 1,2-diacyl-sn-glycerol + phosphate.
Disease: Note=Ppap2b deficient embryos fail to form a chorioallantoic placenta and yolk sac vasculature. A subset of embryos also show a shortening of the anterior-posterior axis and frequent duplication of axial structures. Loss of Ppap2b results in a marked increase in beta-catenin-mediated T-cell factor (TCF) transcription. {ECO:0000269 PubMed:12925589}.
Function: Catalyzes the conversion of phosphatidic acid (PA) to diacylglycerol (DG). In addition it hydrolyzes lysophosphatidic acid (LPA), ceramide-1-phosphate (C-1-P) and sphingosine-1- phosphate (S-1-P) (By similarity). Essential to the formation of the chorioallantoic placenta and extraembryonic vasculature. Also mediates gastrulation and axis formation, probably by regulating the Wnt signaling pathway. {ECO:0000250, ECO:0000269 PubMed:12925589}.
Similarity: Belongs to the PA-phosphatase related phosphoesterase family. {ECO:0000305}.
Subcellular Location: Endoplasmic reticulum membrane {ECO:0000250}; Multi-pass membrane protein {ECO:0000250}.
Subunit: Homodimer. {ECO:0000250}.
KEGG pathways: Fat digestion and absorption; Fc gamma R-mediated phagocytosis; Sphingolipid metabolism
GO function: integrin binding (IDA); lipid phosphatase activity (IMP); phosphatidate phosphatase activity (IEA); sphingosine-1-phosphate phosphatase activity (IMP)
GO process: Bergmann glial cell differentiation (IMP); blood vessel development (IMP); canonical Wnt signaling pathway (IDA); canonical Wnt signaling pathway involved in positive regulation of cell-cell adhesion (IEA); canonical Wnt signaling pathway involved in positive regulation of endothelial cell migration (IEA); canonical Wnt signaling pathway involved in positive regulation of wound healing (IEA); cell adhesion (IDA); dephosphorylation (IMP); gastrulation with mouth forming second (IMP); homotypic cell-cell adhesion (IEA); negative regulation of protein phosphorylation (IDA); phospholipid metabolic process (IMP); positive regulation of peptidyl-tyrosine phosphorylation (IDA); positive regulation of sequence-specific DNA binding transcription factor activity (IDA); protein stabilization (IDA); regulation of sphingolipid mediated signaling pathway (IMP); regulation of Wnt signaling pathway (IDA); single organismal cell-cell adhesion (IDA)
GO component: endoplasmic reticulum (IEA); extracellular vesicular exosome (IEA); integral component of membrane (IEA); plasma membrane (IDA)
Domains: Lipid phosphate phosphohydrolase 3; Phosphatidic acid phosphatase type 2/haloperoxidase